Epirubicin
Rattus norvegicus, Comparative Toxicogenomics Database, MeSH D015251

Epirubicin results in decreased expression of protein:
- Atg5, Becn1 (PMID 29505745)
- Fshb, Tshb (PMID 36822302)

Epirubicin results in increased expression of protein:
- Fas, Faslg (PMID 19429229)
- Prl (PMID 36822302)
- Sqstm1 (PMID 29505745)

Epirubicin results in increased phosphorylation of protein:
- Akt1, Mtor, Rela (PMID 29505745)

Epirubicin results in increased activity of protein:
- Mpo, Xdh (PMID 36822302)

Epirubicin results in decreased activity of protein:
- Cat (PMID 36822302)

Epirubicin results in increased expression of protein modified form:
- Faslg (PMID 19429229)

Epirubicin results in decreased expression of mRNA:
- Mir1 (PMID 29505745)

Interactions in context:
- [Diethylnitrosamine co-treated with Epirubicin] results in increased expression of ABCB1 protein (PMID 11818250)
- 2-(4-morpholinyl)-8-phenyl-4H-1-benzopyran-4-one inhibits the reaction [Epirubicin results in increased phosphorylation of AKT1 protein] (PMID 29505745)
- paeonol inhibits the reaction [Epirubicin results in increased phosphorylation of AKT1 protein] (PMID 29505745)
- paeonol inhibits the reaction [Epirubicin results in decreased expression of ATG5 protein] (PMID 29505745)
- Sirolimus inhibits the reaction [Epirubicin results in decreased expression of ATG5 protein] (PMID 29505745)
- paeonol inhibits the reaction [Epirubicin results in decreased expression of BECN1 protein] (PMID 29505745)
- Sirolimus inhibits the reaction [Epirubicin results in decreased expression of BECN1 protein] (PMID 29505745)
- 3-(indol-3-yl)propionic acid inhibits the reaction [Epirubicin results in decreased activity of CAT protein] (PMID 36822302)
- 3-(indol-3-yl)propionic acid inhibits the reaction [Epirubicin results in decreased expression of FSHB protein] (PMID 36822302)
- paeonol inhibits the reaction [Epirubicin results in decreased expression of MIR1 mRNA] (PMID 29505745)
- 3-(indol-3-yl)propionic acid inhibits the reaction [Epirubicin results in increased activity of MPO protein] (PMID 36822302)
- 2-(4-morpholinyl)-8-phenyl-4H-1-benzopyran-4-one inhibits the reaction [Epirubicin results in increased phosphorylation of MTOR protein] (PMID 29505745)
- paeonol inhibits the reaction [Epirubicin results in increased phosphorylation of MTOR protein] (PMID 29505745)
- Epirubicin results in decreased expression of and results in increased phosphorylation of NFKBIA protein (PMID 29505745)
- paeonol inhibits the reaction [Epirubicin results in decreased expression of and results in increased phosphorylation of NFKBIA protein] (PMID 29505745)
- prolinedithiocarbamate inhibits the reaction [Epirubicin results in decreased expression of and results in increased phosphorylation of NFKBIA protein] (PMID 29505745)
- 3-(indol-3-yl)propionic acid inhibits the reaction [Epirubicin results in increased expression of PRL protein] (PMID 36822302)
- paeonol inhibits the reaction [Epirubicin results in increased phosphorylation of RELA protein] (PMID 29505745)
- prolinedithiocarbamate inhibits the reaction [Epirubicin results in increased phosphorylation of RELA protein] (PMID 29505745)
- paeonol inhibits the reaction [Epirubicin results in increased expression of SQSTM1 protein] (PMID 29505745)
- Sirolimus inhibits the reaction [Epirubicin results in increased expression of SQSTM1 protein] (PMID 29505745)
- 3-(indol-3-yl)propionic acid inhibits the reaction [Epirubicin results in decreased expression of TSHB protein] (PMID 36822302)
- 3-(indol-3-yl)propionic acid inhibits the reaction [Epirubicin results in increased activity of XDH protein] (PMID 36822302)

Effects on cell and tissue processes:
- Epirubicin results in increased apoptotic process, in Myocytes, Cardiac, Cell Line (PMID 29505745)
- paeonol inhibits the reaction [Epirubicin results in increased apoptotic process], in Myocytes, Cardiac, Cell Line (PMID 29505745)
- Epirubicin results in decreased autophagosome assembly, in Myocytes, Cardiac, Cell Line (PMID 29505745)
- paeonol inhibits the reaction [Epirubicin results in decreased autophagosome assembly], in Myocytes, Cardiac, Cell Line (PMID 29505745)
- 3-(indol-3-yl)propionic acid inhibits the reaction [[Epirubicin affects estrogen metabolic process] which results in decreased abundance of Estradiol], in Serum (PMID 36822302)
- Epirubicin affects estrogen metabolic process, in Serum (PMID 36822302)
- [Epirubicin affects estrogen metabolic process] which results in decreased abundance of Estradiol, in Serum (PMID 36822302)
- 3-(indol-3-yl)propionic acid inhibits the reaction [[Epirubicin affects glutathione metabolic process] which results in decreased abundance of Glutathione], in Hypothalamus (PMID 36822302)
- 3-(indol-3-yl)propionic acid inhibits the reaction [[Epirubicin affects glutathione metabolic process] which results in decreased abundance of Glutathione], in Ovary (PMID 36822302)
- 3-(indol-3-yl)propionic acid inhibits the reaction [[Epirubicin affects glutathione metabolic process] which results in decreased abundance of Glutathione], in Uterus (PMID 36822302)
- Epirubicin affects glutathione metabolic process, in Hypothalamus (PMID 36822302)
- Epirubicin affects glutathione metabolic process, in Ovary (PMID 36822302)
- Epirubicin affects glutathione metabolic process, in Uterus (PMID 36822302)
- [Epirubicin affects glutathione metabolic process] which results in decreased abundance of Glutathione, in Hypothalamus (PMID 36822302)
- [Epirubicin affects glutathione metabolic process] which results in decreased abundance of Glutathione, in Ovary (PMID 36822302)
- [Epirubicin affects glutathione metabolic process] which results in decreased abundance of Glutathione, in Uterus (PMID 36822302)
- 3-(indol-3-yl)propionic acid inhibits the reaction [Epirubicin results in decreased glutathione peroxidase activity], in Hypothalamus (PMID 36822302)
- 3-(indol-3-yl)propionic acid inhibits the reaction [Epirubicin results in decreased glutathione peroxidase activity], in Ovary (PMID 36822302)
- 3-(indol-3-yl)propionic acid inhibits the reaction [Epirubicin results in decreased glutathione peroxidase activity], in Uterus (PMID 36822302)
- Epirubicin results in decreased glutathione peroxidase activity, in Hypothalamus (PMID 36822302)
- Epirubicin results in decreased glutathione peroxidase activity, in Ovary (PMID 36822302)
- Epirubicin results in decreased glutathione peroxidase activity, in Uterus (PMID 36822302)
- 3-(indol-3-yl)propionic acid inhibits the reaction [Epirubicin results in decreased glutathione transferase activity], in Hypothalamus (PMID 36822302)
- 3-(indol-3-yl)propionic acid inhibits the reaction [Epirubicin results in decreased glutathione transferase activity], in Ovary (PMID 36822302)
- 3-(indol-3-yl)propionic acid inhibits the reaction [Epirubicin results in decreased glutathione transferase activity], in Uterus (PMID 36822302)
- Epirubicin results in decreased glutathione transferase activity, in Hypothalamus (PMID 36822302)
- Epirubicin results in decreased glutathione transferase activity, in Ovary (PMID 36822302)
- Epirubicin results in decreased glutathione transferase activity, in Uterus (PMID 36822302)
- 3-(indol-3-yl)propionic acid inhibits the reaction [[Epirubicin results in increased lipid oxidation] which results in increased abundance of Malondialdehyde], in Hypothalamus (PMID 36822302)
- 3-(indol-3-yl)propionic acid inhibits the reaction [[Epirubicin results in increased lipid oxidation] which results in increased abundance of Malondialdehyde], in Ovary (PMID 36822302)
- 3-(indol-3-yl)propionic acid inhibits the reaction [[Epirubicin results in increased lipid oxidation] which results in increased abundance of Malondialdehyde], in Uterus (PMID 36822302)
- Epirubicin results in increased lipid oxidation, in Hypothalamus (PMID 36822302)
- Epirubicin results in increased lipid oxidation, in Ovary (PMID 36822302)
- Epirubicin results in increased lipid oxidation, in Uterus (PMID 36822302)
- [Epirubicin results in increased lipid oxidation] which results in increased abundance of Malondialdehyde, in Hypothalamus (PMID 36822302)
- [Epirubicin results in increased lipid oxidation] which results in increased abundance of Malondialdehyde, in Ovary (PMID 36822302)
- [Epirubicin results in increased lipid oxidation] which results in increased abundance of Malondialdehyde, in Uterus (PMID 36822302)
- [Epirubicin co-treated with NADP] results in increased membrane lipid catabolic process, in Liver, Microsomes (PMID 2543512)
- Iron affects the reaction [[Epirubicin co-treated with NADP] results in increased membrane lipid catabolic process], in Liver, Microsomes (PMID 2543512)
- 3-(indol-3-yl)propionic acid inhibits the reaction [[Epirubicin affects nitric oxide metabolic process] which results in increased abundance of Nitric Oxide], in Hypothalamus (PMID 36822302)
- 3-(indol-3-yl)propionic acid inhibits the reaction [[Epirubicin affects nitric oxide metabolic process] which results in increased abundance of Nitric Oxide], in Ovary (PMID 36822302)
- 3-(indol-3-yl)propionic acid inhibits the reaction [[Epirubicin affects nitric oxide metabolic process] which results in increased abundance of Nitric Oxide], in Uterus (PMID 36822302)
- Epirubicin affects nitric oxide metabolic process, in Hypothalamus (PMID 36822302)
- Epirubicin affects nitric oxide metabolic process, in Ovary (PMID 36822302)
- Epirubicin affects nitric oxide metabolic process, in Uterus (PMID 36822302)
- [Epirubicin affects nitric oxide metabolic process] which results in increased abundance of Nitric Oxide, in Hypothalamus (PMID 36822302)
- [Epirubicin affects nitric oxide metabolic process] which results in increased abundance of Nitric Oxide, in Ovary (PMID 36822302)
- [Epirubicin affects nitric oxide metabolic process] which results in increased abundance of Nitric Oxide, in Uterus (PMID 36822302)
- 3-(indol-3-yl)propionic acid inhibits the reaction [[Epirubicin affects progesterone metabolic process] which results in increased abundance of Progesterone], in Serum (PMID 36822302)
- Epirubicin affects progesterone metabolic process, in Serum (PMID 36822302)
- [Epirubicin affects progesterone metabolic process] which results in increased abundance of Progesterone, in Serum (PMID 36822302)
- 3-(indol-3-yl)propionic acid inhibits the reaction [Epirubicin results in decreased superoxide dismutase activity], in Hypothalamus (PMID 36822302)
- 3-(indol-3-yl)propionic acid inhibits the reaction [Epirubicin results in decreased superoxide dismutase activity], in Ovary (PMID 36822302)
- 3-(indol-3-yl)propionic acid inhibits the reaction [Epirubicin results in decreased superoxide dismutase activity], in Uterus (PMID 36822302)
- Epirubicin results in decreased superoxide dismutase activity, in Hypothalamus (PMID 36822302)
- Epirubicin results in decreased superoxide dismutase activity, in Ovary (PMID 36822302)
- Epirubicin results in decreased superoxide dismutase activity, in Uterus (PMID 36822302)
